MNXR147206: reaction in the MetaNetX namespace

Reaction: Reduced acceptor (MNXM1102419) + (2E)-hexadecenoyl-CoA (MNXM1104633) = hexadecanoyl-CoA (MNXM1106160) + Acceptor (MNXM8975)
Not balanced or not checked.

The same reaction in each source database:
- KEGG R01282: Palmitoyl-CoA + Acceptor <=> trans-Hexadec-2-enoyl-CoA + Reduced acceptor
